Curated chemical-gene interactions, Comparative Toxicogenomics Database
Organism: Echinoidea

The compound results in decreased activity of protein:
- CCNB1, CDK1 (PMID 11896679)

Effects on cell and tissue processes:
- Glyphosate promotes the reaction [the compound affects cell cycle], in Embryo, Nonmammalian (PMID 11896679)
- the compound affects cell cycle, in Embryo, Nonmammalian (PMID 11896679)
- the compound affects cyclin B1-CDK1 complex, in Embryo, Nonmammalian (PMID 11896679)
- the compound results in increased mitotic G1 DNA damage checkpoint signaling, in Embryo, Nonmammalian (PMID 18157084)
- Glyphosate promotes the reaction [the compound affects mitotic M phase], in Embryo, Nonmammalian (PMID 11896679)
- the compound affects mitotic M phase, in Embryo, Nonmammalian (PMID 11896679)

Compound: Herbicides (MeSH D006540)
